Organism: Escherichia coli K-12 MG1655
Location: Cell inner membrane; Single-pass type II membrane protein; Periplasmic side (Potential)
General function: Secondary metabolites biosynthesis, transport and catabolism
Specific function: Part of the ABC transporter complex mlaFEDB that actively prevents phospholipid accumulation at the cell surface. Probably maintains lipid asymmetry in the outer membrane by retrograde trafficking of phospholipids from the outer membrane to the inner membrane

## References
PMID 11258796, PMID 11206551

Protein: Probable phospholipid ABC transporter-binding protein mlaD (mlaD, Z4556, UniProt P64605)